SULT1E1, sulfotransferase family 1E, estrogen-preferring, member 1 (Macaca mulatta)
============================================================

Lipid-related gene in the LIPID MAPS Proteome Database (LMP014949). Gene ID 708519. UniProt F6RUQ2.

Alternate names: sulfotransferase family 1E, estrogen-preferring, member 1;
Map Location: chromosome:5
EC Number: 2.8.2.-
Similarity: Belongs to the sulfotransferase 1 family.
KEGG pathways: Steroid hormone biosynthesis
GO function: flavonol 3-sulfotransferase activity (IEA); steroid sulfotransferase activity (IEA)
GO process: estrogen metabolic process (IEA); female pregnancy (IEA); sulfation (IEA)
GO component: cytoplasm (IEA)
Domains: P-loop containing nucleoside triphosphate hydrolase; Sulfotransferase domain